# Vibrio phage ATP-dependent protease
KEGG ortholog K27828

[Functional classification]
KEGG Orthology (KO) > Not Included in Pathway or Brite > Unclassified: genetic information processing > Viral proteins
